# RUBIN_LBD38OX-N/WT-N_UP

Organism: Arabidopsis thaliana
Source: PlantGSEA

Up-regulated by LBD38OX -N vs. WT -N (Dataset 1 PubmedID:19933203)

Nitrogen (N) and nitrate (NO3每) per se regulate many aspects of plant metabolism, growth, and development. N/NO3每 also suppresses parts of secondary metabolism, including anthocyanin synthesis. Molecular components for this repression are unknown. We report that three N/NO3每-induced members of the LatERAL ORGAN BOUNDARY DOMAIN (LBD) gene family of transcription factors (LBD37, LBD38, and LBD39) act as negative regulators of anthocyanin biosynthesis in Arabidopsis thaliana. Overexpression of each of the three genes in the absence of N/NO3每 strongly suppresses the key regulators of anthocyanin synthesis PAP1 and PAP2, genes in the anthocyanin-specific part of flavonoid synthesis, as well as cyanidin- but not quercetin- or kaempferol-glycoside production. Conversely, lbd37, lbd38, or lbd39 mutants accumulate anthocyanins when grown in N/NO3每-sufficient conditions and show constitutive expression of anthocyanin biosynthetic genes. The LBD genes also repress many other known N-responsive genes, including key genes required for NO3每 uptake and assimilation, resulting in altered NO3每 content, nitrate reductase activity/activation, protein, amino acid, and starch levels, and N-related growth phenotypes. The results identify LBD37 and its two close homologs as novel repressors of anthocyanin biosynthesis and N availability signals in general. They also show that, besides being developmental regulators, LBD genes fulfill roles in metabolic regulation

Genes (74):
- AT1G61740 (Sulfite exporter TauE/SafE family protein)
- AT1G23205 (Plant invertase/pectin methylesterase inhibitor superfamily protein)
- ndhG (NADH dehydrogenase subunit 6)
- SPCH (basic helix-loop-helix (bHLH) DNA-binding superfamily protein)
- AT4G27657 (uncharacterized protein)
- AT5G22460 (alpha/beta-Hydrolases superfamily protein)
- AT1G70985 (hydroxyproline-rich glycoprotein family protein)
- E13L3 (glucan endo-1,3-beta-glucosidase-like protein 3)
- AT5G57785 (uncharacterized protein)
- ADS4 (Fatty acid desaturase family protein)
- AT2G19970 (CAP (Cysteine-rich secretory proteins, Antigen 5, and Pathogenesis-related 1 protein) superfamily protein)
- rpl22 (ribosomal protein L22)
- STZ (salt tolerance zinc finger)
- CRK30 (cysteine-rich RLK (RECEPTOR-like protein kinase) 30)
- CAF1a (Polynucleotidyl transferase, ribonuclease H-like superfamily protein)
- psbT (photosystem II protein T)
- PUP4 (purine permease 4)
- AT1G15180 (MATE efflux family protein)
- GUN4 (protein GENOMES UNCOUPLED 4)
- XTH32 (xyloglucan endotransglucosylase/hydrolase 32)
- AT3G01260 (Galactose mutarotase-like superfamily protein)
- KCS19 (3-ketoacyl-CoA synthase 19)
- AACT1 (anthocyanin 5-aromatic acyltransferase 1)
- CGA1 (cytokinin-responsive gata factor 1)
- XTH31 (xyloglucan endo-transglycosylase-related 8)
- rps8 (ribosomal protein S8)
- rpl23 (ribosomal protein L23)
- LBD38 (LOB domain-containing protein 38)
- AT5G24570 (uncharacterized protein)
- EXPA1 (expansin A1)
- AT2G32880 (TRAF-like family protein)
- EPF2 (Putative membrane lipoprotein)
- FT (PEBP (phosphatidylethanolamine-binding protein) family protein)
- AT2G10940 (Bifunctional inhibitor/lipid-transfer protein/seed storage 2S albumin superfamily protein)
- AT4G21870 (HSP20-like chaperones superfamily protein)
- ATLP-1 (Pathogenesis-related thaumatin superfamily protein)
- AT1G73120 (F-box/RNI superfamily protein)
- AT4G27652 (uncharacterized protein)
- AT5G14090 (regulator of nonsense transcript protein)
- AT5G51190 (Integrase-type DNA-binding superfamily protein)
- AT2G31730 (basic helix-loop-helix (bHLH) DNA-binding superfamily protein)
- NRAMP6 (NRAMP metal ion transporter 6)
- TBL45 (TRICHOME BIREFRINGENCE-LIKE 45)
- AT2G40480 (WEB family protein (DUF827))
- CYP81D11 (Cytochrome P450 superfamily protein)
- PP2AA2 (protein phosphatase 2A subunit A2)
- AT1G73600 (S-adenosyl-L-methionine-dependent methyltransferases superfamily protein)
- BEE1 (BR enhanced expression 1)
- AT3G13000 (ubiquinone biosynthesis protein (Protein of unknown function, DUF547))
- AT1G47400 (uncharacterized protein)
- AT3G57780 (nucleolar-like protein)
- psbB (photosystem II 47 kDa protein)
- AFO (Plant-specific transcription factor YABBY family protein)
- DIC2 (dicarboxylate carrier 2)
- PDF1 (protodermal factor 1)
- atpF (ATP synthase CF0 B subunit)
- psaA (photosystem I P700 chlorophyll a apoprotein A1)
- BGLU47 (beta-glucosidase 47)
- SQP1 (FAD/NAD(P)-binding oxidoreductase family protein)
- PDF1.2 (plant defensin 1.2)
- AT3G45160 (Putative membrane lipoprotein)
- AT5G62210 (Embryo-specific protein 3, (ATS3))
- AT5G07030 (Eukaryotic aspartyl protease family protein)
- AT5G14650 (Pectin lyase-like superfamily protein)
- GASA5 (GAST1 protein homolog 5)
- GIS (C2H2 and C2HC zinc fingers superfamily protein)
- AT1G58420 (Uncharacterized conserved protein UCP031279)
- AT1G05700 (Leucine-rich repeat transmembrane protein kinase protein)
- AT4G27654 (uncharacterized protein)
- AT5G55220 (trigger factor type chaperone family protein)
- CYP81D1 (cytochrome p450 81d1)
- TPS-CIN (terpene synthase-like sequence-1,8-cineole)
- GRP3S (glycine-rich protein 3 short isoform)
- AT1G78460 (SOUL heme-binding family protein)

Authors: Liming Lai and Xijin Ge
Collection: Literature
